N-(1-cyclohexylpiperidin-4-yl)-2-(4-isopropyl-1,4-diazepan-1-yl)-6-methoxy-7-(3-(piperidin-1-yl)propoxy)quinazolin-4-amine
organism not stated, Comparative Toxicogenomics Database, MeSH C562047

N-(1-cyclohexylpiperidin-4-yl)-2-(4-isopropyl-1,4-diazepan-1-yl)-6-methoxy-7-(3-(piperidin-1-yl)propoxy)quinazolin-4-amine results in decreased activity of protein:
- EHMT1, EHMT2 (PMID 21780790)
